Causal activity model. Organism: Danio rerio.

1. activity of gldc [mutant phenotype: PMID 36551976]
   is causally upstream of or within pronephric nephron tubule development [mutant phenotype: PMID 36551976]

2. activity of gldc [mutant phenotype: PMID 36551976]
   is causally upstream of or within cloaca development [mutant phenotype: PMID 36551976]

3. activity of gldc [mutant phenotype: PMID 36551976]
   is causally upstream of or within cartilage development [mutant phenotype: PMID 36551976]

Gene products: gldc

Model: Pronephric nephron tubule development enabled by gldc Drer